Receptor: Bsg
Organism: Mus musculus
Protein name: Basigin

Ligands in cell-cell communication lists:
Ppia (Peptidyl-prolyl cis-trans isomerase A): listed by CellChatDB v2, ConnectomeDB2025; CypA signalling; non-protein signaling; inferred from the human pair; PMID 36012604, 22631225
Nxnl1 (Nucleoredoxin-like protein 1): listed by ConnectomeDB2025; inferred from the human pair; PMID 25957687
S100a9 (Protein S100-A9): listed by ConnectomeDB2025; inferred from the human pair; PMID 27388991